Ortholog: methenyltetrahydrofolate synthase domain-containing protein
KEGG ortholog K24991
Symbol: MTHFSD

Functional classification:
* KEGG Orthology (KO) > Brite Hierarchies > Protein families: signaling and cellular processes > Domain-containing proteins not elsewhere classified
* Domain-containing proteins not elsewhere classified > Other domain-containing proteins > RRM domain-containing proteins

Genes in model organisms:
* Homo sapiens (human): MTHFSD
* Mus musculus (house mouse): Mthfsd
* Drosophila melanogaster (fruit fly): lost
* Rattus norvegicus (rat): Mthfsd
* Danio rerio (zebrafish): mthfsd

References:
* MacNair L et al. MTHFSD and DDX58 are novel RNA-binding proteins abnormally regulated in amyotrophic lateral sclerosis. Brain 139:86-100 (2016) PMID:26525917
